Text mining of the figure suggests these Homo sapiens genes: IL1B, PPARA, SREBF1, CES1, PFKFB3, BAS, PYY, MUC2, MUC4, HIF1A, MUC5AC

Caption: This figure illustrates the dual roles of key GM-derived metabolites, SCFAs, BAs, and tryptophan derivatives in MASLD. SCFAs: Their effects are context-dependent. They primarily exert protective effects by activating AMPK and G protein-coupled receptors (e.g., GPR41/43), leading to enhanced lipid oxidation, improved insulin sensitivity, strengthened intestinal barrier, and attenuated inflammation. Conversely, they can also serve as substrates for de novo lipogenesis in the liver, potentially promoting hepatic steatosis. BAs: The GM converts primary BAs to secondary BAs, thereby altering signaling through receptors such as the FXR and TGR5. This process regulates BA homeostasis, lipid metabolism, and inflammation. MASLD is associated with an altered BA pool, which disrupts these pathways and promotes steatosis and inflammation. Tryptophan derivatives (e.g., IAA and IPA): These metabolites exhibit protective effects by improving insulin sensitivity, reducing lipogenesis, strengthening the intestinal barrier, and inhibiting inflammatory pathways such as NF-κB
Paper: Targeting the gut microbiota: the application and prospects of probiotics, fecal microbiota transplantation, and natural products in MASLD. Mengtian Li, et al. Front Nutr. 2026 Feb 24;13(NA). PMC12974141, F3
Pathway figure: This figure illustrates the dual roles of key GM-derived metabolites, SCFAs, BAs, and tryptophan derivatives in MASLD
